Organism: Homo sapiens

Receptors in cell-cell communication lists:
- MBP (Myelin basic protein): listed by Cellinker (via LIANA)
- PRNP (Alternative prion protein): listed by Cellinker (via LIANA)

Ligand: PTAFR
Protein name: Platelet-activating factor receptor